N-((3-(aminomethyl)phenyl)methyl)ethanimidamide
Mus musculus, Comparative Toxicogenomics Database, MeSH C496401

N-((3-(aminomethyl)phenyl)methyl)ethanimidamide results in decreased activity of protein:
- Nos2 (PMID 11454666)

N-((3-(aminomethyl)phenyl)methyl)ethanimidamide results in increased expression of mRNA:
- Sftpb (PMID 25870319)

Interactions in context:
- N-((3-(aminomethyl)phenyl)methyl)ethanimidamide inhibits the reaction [Bleomycin results in increased expression of CCL2 mRNA] (PMID 26526764)
- N-((3-(aminomethyl)phenyl)methyl)ethanimidamide inhibits the reaction [Zymosan results in increased expression of HMOX1 protein] (PMID 11454666)
- N-((3-(aminomethyl)phenyl)methyl)ethanimidamide inhibits the reaction [Bleomycin results in increased expression of IL1B mRNA] (PMID 26526764)
- N-((3-(aminomethyl)phenyl)methyl)ethanimidamide promotes the reaction [Zinc deficiency results in increased expression of IREB2 protein] (PMID 18073202)
- N-((3-(aminomethyl)phenyl)methyl)ethanimidamide inhibits the reaction [Bleomycin results in increased expression of PTGS2 mRNA] (PMID 26526764)
- [N-((3-(aminomethyl)phenyl)methyl)ethanimidamide co-treated with Phosgene] results in increased expression of SFTPB mRNA (PMID 25870319)
- N-((3-(aminomethyl)phenyl)methyl)ethanimidamide inhibits the reaction [Bleomycin results in increased metabolism of SFTPD protein] (PMID 26526764)
- [N-((3-(aminomethyl)phenyl)methyl)ethanimidamide co-treated with diphenyleneiodonium] inhibits the reaction [SNCA protein mutant form results in increased susceptibility to Lipopolysaccharides] (PMID 21245015)
- N-((3-(aminomethyl)phenyl)methyl)ethanimidamide promotes the reaction [Zinc deficiency results in increased expression of TFRC protein] (PMID 18073202)
- N-((3-(aminomethyl)phenyl)methyl)ethanimidamide promotes the reaction [Bleomycin results in increased expression of TGFB1 mRNA] (PMID 26526764)
- N-((3-(aminomethyl)phenyl)methyl)ethanimidamide inhibits the reaction [Phosgene results in decreased expression of TJP1 mRNA] (PMID 25870319)

Effects on cell and tissue processes:
- N-((3-(aminomethyl)phenyl)methyl)ethanimidamide inhibits the reaction [Bleomycin results in increased leukocyte migration involved in inflammatory response], in Lung (PMID 26526764)
- N-((3-(aminomethyl)phenyl)methyl)ethanimidamide inhibits the reaction [Bleomycin results in increased macrophage differentiation], in Lung (PMID 26526764)
- N-((3-(aminomethyl)phenyl)methyl)ethanimidamide inhibits the reaction [Bleomycin results in increased protein nitrosylation], in Lung (PMID 26526764)
- N-((3-(aminomethyl)phenyl)methyl)ethanimidamide inhibits the reaction [[Bleomycin results in increased protein nitrosylation] which results in increased metabolism of SFTPD protein], in Lung (PMID 26526764)
